Btrc: innate immunity interactions
Curated in InnateDB. Organism: Mus musculus.

- Btrc interacts with Fgd1 (physical association). anti tag coimmunoprecipitation, epithelial cell, cervical cancer cell line, PMID 15743413
- Btrc interacts with Nfkb2 (physical association). anti bait coimmunoprecipitation, vascular associated smooth muscle cell, aorta, PMID 24115035
- Btrc interacts with Stat1 (physical association). coimmunoprecipitation, embryonic fibroblast cell line, PMID 18378670; affinity chromatography technology, PMID 18378670
- Btrc physically interacts with Nfkbie (physical interaction). coimmunoprecipitation, kidney cell line, PMID 10497169
- CTNNB1 interacts with Btrc (physical association). anti tag coimmunoprecipitation, epithelial cell, cervical cancer cell line, PMID 15743413; affinity chromatography technology, PMID 9990852
- Complex of 3 interactors (physical association). anti tag coimmunoprecipitation, kidney cell line, PMID 10097128
- Complex of 3 interactors (physical association). anti tag coimmunoprecipitation, kidney cell line, PMID 9990852
- Complex of 4 interactors (physical association). affinity chromatography technology, kidney cell line, PMID 9990852
- Complex of 4 interactors (physical association). anti tag coimmunoprecipitation, kidney cell line, PMID 9990853
- NFKBIA interacts with Btrc (physical association). affinity chromatography technology, PMID 9990853; anti tag coimmunoprecipitation, kidney cell line, PMID 9990853; affinity chromatography technology, PMID 9990852
- Nfkbia physically interacts with Btrc (physical interaction). coimmunoprecipitation, kidney cell line, PMID 10497169; anti tag coimmunoprecipitation, kidney cell line, PMID 15922723; enzymatic study, PMID 10097128
- Nfkbib physically interacts with Btrc (physical interaction). coimmunoprecipitation, kidney cell line, PMID 10497169
- Skp1a physically interacts with Btrc (physical interaction). anti tag coimmunoprecipitation, kidney cell line, PMID 10514433; anti tag coimmunoprecipitation, kidney cell line, PMID 10097128; pull down, PMID 10097128; two hybrid, PMID 10097128; two hybrid, PMID 18929646